MNXR180498: Sulfite Reductase (NADPH)

Reaction: hydrogen sulfide (MNXM1366460) + 3 NADP(+) (MNXM5) = sulfite (MNXM726339) + 3 NADPH (MNXM738702)
Not balanced or not checked.
Compounds:
- hydrogen sulfide (MNXM1366460; chebi:29919), HS, charge -1, SMILES [H][S-]
- NADP(+) (MNXM5; chebi:58349), C21H25N7O17P3, charge -3, SMILES NC(=O)C1=CC=C[N+]([C@@H]2O[C@H](COP(=O)([O-])OP(=O)([O-])OC[C@H]3O[C@@H](N4C=NC5=C4N=CN=C5N)[C@H](OP(=O)([O-])[O-])[C@@H]3O)[C@@H](O)[C@H]2O)=C1
- sulfite (MNXM726339; chebi:17359), O3S, charge -2, SMILES O=S([O-])[O-]
- NADPH (MNXM738702; chebi:57783), C21H26N7O17P3, charge -4, SMILES NC(=O)C1=CN([C@@H]2O[C@H](COP(=O)([O-])OP(=O)([O-])OC[C@H]3O[C@@H](N4C=NC5=C4N=CN=C5N)[C@H](OP(=O)([O-])[O-])[C@@H]3O)[C@@H](O)[C@H]2O)C=CC1
EC numbers: 1.8.1.2 (assimilatory sulfite reductase (NADPH))

The same reaction in each source database:
- ModelSEED rxn34008 (Sulfite Reductase (NADPH); JM_Cre_398): 3 NADPH + 3 H+ + Sulfite = 3 NADP + H2S
